Data on one enzyme class from the literature (BRENDA) (part 2 of 2)
Reaction: tRNA uridine55 = tRNA pseudouridine55

Fitzek, E.; Joardar, A.; Gupta, R.; Geisler, M. Evolution of eukaryal and archaeal pseudouridine synthase Pus10 (2018), J. Mol. Evol., 86, 77-89 .
Organisms: Homo sapiens, Methanocaldococcus jannaschii
Natural substrates and products: tRNA uridine55 -> tRNA pseudouridine55 [Homo sapiens, Methanocaldococcus jannaschii]
Function: evolution (in archaea, pseudouridine (Psi) synthase Pus10 modifies uridine (U) to Psi at positions 54 and 55 of tRNA. Pus10 is not found in bacteria, where modifications at those two positions are carried out by TrmA (U54 to m5U54) and TruB (U55 to Psi55). Many eukaryotes have an apparent redundancy, their genomes contain orthologues of archaeal Pus10 and bacterial TrmA and TruB. Eukaryal Pus10 genes share a conserved catalytic domain with archaeal Pus10 genes. Pus10 is found in earlier evolutionary branches of fungi (such as chytrid Batrachochytrium) but is absent in all dikaryon fungi surveyed (Ascomycetes and Basidiomycetes). Examination of 116 archaeal and eukaryotic Pus10 protein sequences reveals that Pus10 exists as a single copy gene in all the surveyed genomes despite ancestral whole genome duplications had occurred. Functional redundancy result in gene loss or neofunctionalization in different evolutionary lineages. The enzyme is a member of the pseudouridine synthase superfamily with a similar three-dimensional structure and a conserved catalytic Asp. In the catalytic region, five amino acids (Asp275, Tyr339, Ile412, Lys413, Leu440 in Methanocalcoccus jannaschii) are conserved throughout all pseudouridine synthase families) [Homo sapiens, Methanocaldococcus jannaschii]; homology modeling and structural superimposition using the crystal structure of Homo sapiens enzyme Pus10, PDB ID 2V9K, as a template, overview [Methanocaldococcus jannaschii]; the human enzyme crystal structure, PDB ID 2V9K, is modelled onto the structure of Methanocalcoccus jannaschii [Homo sapiens]; physiological function (human Pus10 participates in apoptosis induced by the tumor necrosis factor-related apoptosis-inducing ligand) [Homo sapiens]
Subunits: homology modeling and structural superimposition, overview [Methanocaldococcus jannaschii]
Cloning: gene PUS10, genotyping, phylogenetic analysis [Homo sapiens, Methanocaldococcus jannaschii]

Enzyme: EC 5.4.99.25: tRNA pseudouridine55 synthase.
Fitzek 2018, Protein: PUS10 (Q3MIT2) [Homo sapiens]; pus10 (Q60346) [Methanocaldococcus jannaschii]
Fitzek 2018, Names used: cf. tRNA pseudouridine54 synthase, EC 5.4.99 [Homo sapiens, Methanocaldococcus jannaschii]; pseudouridine synthase [Homo sapiens, Methanocaldococcus jannaschii]; pseudouridine synthase Pus10 [Homo sapiens, Methanocaldococcus jannaschii]; PSI synthase [Homo sapiens, Methanocaldococcus jannaschii]; Pus10 [Homo sapiens, Methanocaldococcus jannaschii]